N-(oxo-5,6-dihydrophenanthridin-2-yl)-N,N-dimethylacetamide hydrochloride (part 1 of 5)
Mus musculus, Comparative Toxicogenomics Database, MeSH C434926

N-(oxo-5,6-dihydrophenanthridin-2-yl)-N,N-dimethylacetamide hydrochloride results in increased expression of mRNA:
- Ccnd1, Ccnd3, E2f4, Gadd45b, Nfyb, Nfyc, Rb1, Rprm (PMID 30665718)
- Acadm, Acox1, Cpt1a (PMID 31273855)
- Adipoq, Adipor1, Adipor2 (PMID 18815186)
- Hspb2 (PMID 18091544)

N-(oxo-5,6-dihydrophenanthridin-2-yl)-N,N-dimethylacetamide hydrochloride results in decreased expression of mRNA:
- Ccna2, Ccnb1, Ccnb2, Ccne1, Ccne2 (PMID 30665718)
- Ep300, Kat2b, Tnf (PMID 26636673)

N-(oxo-5,6-dihydrophenanthridin-2-yl)-N,N-dimethylacetamide hydrochloride affects the expression of mRNA:
- Ccnd2, Foxm1, Mybl2, Rbl1 (PMID 30665718)

N-(oxo-5,6-dihydrophenanthridin-2-yl)-N,N-dimethylacetamide hydrochloride results in decreased expression of protein:
- Ifng (PMID 20634404)
- Mapk8 (PMID 31130919)

N-(oxo-5,6-dihydrophenanthridin-2-yl)-N,N-dimethylacetamide hydrochloride results in decreased susceptibility to protein modified form:
- Agt (PMID 30354818)

N-(oxo-5,6-dihydrophenanthridin-2-yl)-N,N-dimethylacetamide hydrochloride results in increased cleavage of protein:
- Casp3 (PMID 25412316)

N-(oxo-5,6-dihydrophenanthridin-2-yl)-N,N-dimethylacetamide hydrochloride results in decreased activity of protein:
- Parp1 (PMID 11861791)

N-(oxo-5,6-dihydrophenanthridin-2-yl)-N,N-dimethylacetamide hydrochloride results in increased activity of protein:
- Sp1 (PMID 17961220)

N-(oxo-5,6-dihydrophenanthridin-2-yl)-N,N-dimethylacetamide hydrochloride affects the localization of protein:
- Vcl (PMID 25412316)

Interactions in context:
- [Hydrogen Peroxide co-treated with N-(oxo-5,6-dihydrophenanthridin-2-yl)-N,N-dimethylacetamide hydrochloride] results in increased phosphorylation of AAK1 protein (PMID 31494107)
- [Hydrogen Peroxide co-treated with N-(oxo-5,6-dihydrophenanthridin-2-yl)-N,N-dimethylacetamide hydrochloride] results in increased phosphorylation of ABL2 protein (PMID 31494107)
- [Hydrogen Peroxide co-treated with N-(oxo-5,6-dihydrophenanthridin-2-yl)-N,N-dimethylacetamide hydrochloride] results in increased phosphorylation of ABLIM1 protein (PMID 31494107)
- [Dietary Fats co-treated with N-(oxo-5,6-dihydrophenanthridin-2-yl)-N,N-dimethylacetamide hydrochloride] results in decreased expression of ACACA mRNA (PMID 27984176)
- [Hydrogen Peroxide co-treated with N-(oxo-5,6-dihydrophenanthridin-2-yl)-N,N-dimethylacetamide hydrochloride] results in increased phosphorylation of ACACA protein (PMID 31494107)
- N-(oxo-5,6-dihydrophenanthridin-2-yl)-N,N-dimethylacetamide hydrochloride inhibits the reaction [[Dietary Fats co-treated with Dietary Sucrose] results in increased expression of ACACA mRNA] (PMID 31273855)
- N-(oxo-5,6-dihydrophenanthridin-2-yl)-N,N-dimethylacetamide hydrochloride inhibits the reaction [Ethanol results in increased expression of ACACA mRNA] (PMID 27984176)
- [Dietary Fats co-treated with N-(oxo-5,6-dihydrophenanthridin-2-yl)-N,N-dimethylacetamide hydrochloride] results in decreased expression of ACACB mRNA (PMID 27984176)
- N-(oxo-5,6-dihydrophenanthridin-2-yl)-N,N-dimethylacetamide hydrochloride inhibits the reaction [[Dietary Fats co-treated with Dietary Sucrose] results in increased expression of ACACB mRNA] (PMID 31273855)
- N-(oxo-5,6-dihydrophenanthridin-2-yl)-N,N-dimethylacetamide hydrochloride inhibits the reaction [Ethanol results in increased expression of ACACB mRNA] (PMID 27984176)
- [Dietary Fats co-treated with N-(oxo-5,6-dihydrophenanthridin-2-yl)-N,N-dimethylacetamide hydrochloride] results in decreased expression of ACOX1 mRNA (PMID 27984176)
- N-(oxo-5,6-dihydrophenanthridin-2-yl)-N,N-dimethylacetamide hydrochloride inhibits the reaction [[Dietary Fats co-treated with Dietary Sucrose] results in increased expression of ACTA2 mRNA] (PMID 31273855)
- [Hydrogen Peroxide co-treated with N-(oxo-5,6-dihydrophenanthridin-2-yl)-N,N-dimethylacetamide hydrochloride] results in increased phosphorylation of ACTN1 protein (PMID 31494107)
- [N-(oxo-5,6-dihydrophenanthridin-2-yl)-N,N-dimethylacetamide hydrochloride co-treated with [Oxygen deficiency co-treated with Blood Glucose deficiency]] results in increased expression of ADAMTS1 mRNA (PMID 19640911)
- N-(oxo-5,6-dihydrophenanthridin-2-yl)-N,N-dimethylacetamide hydrochloride inhibits the reaction [zinc chloride results in increased expression of ADGRE1 protein] (PMID 18509044)
- [Hydrogen Peroxide co-treated with N-(oxo-5,6-dihydrophenanthridin-2-yl)-N,N-dimethylacetamide hydrochloride] results in increased phosphorylation of AFAP1 protein (PMID 31494107)
- [Hydrogen Peroxide co-treated with N-(oxo-5,6-dihydrophenanthridin-2-yl)-N,N-dimethylacetamide hydrochloride] results in increased phosphorylation of AFDN protein (PMID 31494107)
- N-(oxo-5,6-dihydrophenanthridin-2-yl)-N,N-dimethylacetamide hydrochloride inhibits the reaction [AGT protein modified form results in increased expression of ICAM1 protein] (PMID 30354818)
- N-(oxo-5,6-dihydrophenanthridin-2-yl)-N,N-dimethylacetamide hydrochloride inhibits the reaction [AGT protein modified form results in increased expression of MMP2 protein] (PMID 30354818)
- N-(oxo-5,6-dihydrophenanthridin-2-yl)-N,N-dimethylacetamide hydrochloride inhibits the reaction [AGT protein modified form results in increased expression of MMP9 protein] (PMID 30354818)
- N-(oxo-5,6-dihydrophenanthridin-2-yl)-N,N-dimethylacetamide hydrochloride inhibits the reaction [AGT protein modified form results in increased expression of VCAM1 protein] (PMID 30354818)
- N-(oxo-5,6-dihydrophenanthridin-2-yl)-N,N-dimethylacetamide hydrochloride inhibits the reaction [AGT protein results in increased activity of PARP1 protein] (PMID 15502880)
- N-(oxo-5,6-dihydrophenanthridin-2-yl)-N,N-dimethylacetamide hydrochloride inhibits the reaction [Lipopolysaccharides results in increased expression of AIF1 protein] (PMID 26954031)
- [Hydrogen Peroxide co-treated with N-(oxo-5,6-dihydrophenanthridin-2-yl)-N,N-dimethylacetamide hydrochloride] results in increased phosphorylation of AKAP12 protein (PMID 31494107)
- N-(oxo-5,6-dihydrophenanthridin-2-yl)-N,N-dimethylacetamide hydrochloride inhibits the reaction [Dietary Fats results in decreased phosphorylation of AKT1 protein] (PMID 30165350)
- [Hydrogen Peroxide co-treated with N-(oxo-5,6-dihydrophenanthridin-2-yl)-N,N-dimethylacetamide hydrochloride] results in increased phosphorylation of ALMS1 protein (PMID 31494107)
- N-(oxo-5,6-dihydrophenanthridin-2-yl)-N,N-dimethylacetamide hydrochloride inhibits the reaction [[Ascorbic Acid co-treated with Dexamethasone co-treated with beta-glycerophosphoric acid] results in increased expression of ALPL mRNA] (PMID 26492236)
- [Hydrogen Peroxide co-treated with N-(oxo-5,6-dihydrophenanthridin-2-yl)-N,N-dimethylacetamide hydrochloride] results in increased phosphorylation of AMFR protein (PMID 31494107)
- [Hydrogen Peroxide co-treated with N-(oxo-5,6-dihydrophenanthridin-2-yl)-N,N-dimethylacetamide hydrochloride] results in increased phosphorylation of ANKRD13A protein (PMID 31494107)
- [Hydrogen Peroxide co-treated with N-(oxo-5,6-dihydrophenanthridin-2-yl)-N,N-dimethylacetamide hydrochloride] results in increased phosphorylation of ANO8 protein (PMID 31494107)
- N-(oxo-5,6-dihydrophenanthridin-2-yl)-N,N-dimethylacetamide hydrochloride inhibits the reaction [APC protein affects the abundance of Malondialdehyde] (PMID 15063141)
- N-(oxo-5,6-dihydrophenanthridin-2-yl)-N,N-dimethylacetamide hydrochloride inhibits the reaction [[APOE gene mutant form results in increased susceptibility to Cholesterol, Dietary] which results in increased expression of NOS2 protein] (PMID 18093987)
- N-(oxo-5,6-dihydrophenanthridin-2-yl)-N,N-dimethylacetamide hydrochloride inhibits the reaction [[APOE gene mutant form results in increased susceptibility to Cholesterol, Dietary] which results in increased expression of SELP protein] (PMID 18093987)
- N-(oxo-5,6-dihydrophenanthridin-2-yl)-N,N-dimethylacetamide hydrochloride inhibits the reaction [[APOE gene mutant form results in increased susceptibility to Cholesterol, Dietary] which results in increased expression of VCAM1 protein] (PMID 18093987)
- [Hydrogen Peroxide co-treated with N-(oxo-5,6-dihydrophenanthridin-2-yl)-N,N-dimethylacetamide hydrochloride] results in increased phosphorylation of ARHGAP17 protein (PMID 31494107)
- [Hydrogen Peroxide co-treated with N-(oxo-5,6-dihydrophenanthridin-2-yl)-N,N-dimethylacetamide hydrochloride] results in increased phosphorylation of ASPSCR1 protein (PMID 31494107)
- [Hydrogen Peroxide co-treated with N-(oxo-5,6-dihydrophenanthridin-2-yl)-N,N-dimethylacetamide hydrochloride] results in increased phosphorylation of ATM protein (PMID 31494107)
- N-(oxo-5,6-dihydrophenanthridin-2-yl)-N,N-dimethylacetamide hydrochloride promotes the reaction [Hydrogen Peroxide results in increased phosphorylation of ATRX protein] (PMID 31494107)
- [Hydrogen Peroxide co-treated with N-(oxo-5,6-dihydrophenanthridin-2-yl)-N,N-dimethylacetamide hydrochloride] results in increased phosphorylation of ATXN2L protein (PMID 31494107)
- [Hydrogen Peroxide co-treated with N-(oxo-5,6-dihydrophenanthridin-2-yl)-N,N-dimethylacetamide hydrochloride] results in increased phosphorylation of BCAS3 protein (PMID 31494107)
- N-(oxo-5,6-dihydrophenanthridin-2-yl)-N,N-dimethylacetamide hydrochloride inhibits the reaction [[Ascorbic Acid co-treated with Dexamethasone co-treated with beta-glycerophosphoric acid] results in increased expression of BGLAP mRNA] (PMID 26492236)
- N-(oxo-5,6-dihydrophenanthridin-2-yl)-N,N-dimethylacetamide hydrochloride inhibits the reaction [[Ascorbic Acid co-treated with Dexamethasone co-treated with beta-glycerophosphoric acid] results in increased expression of BGLAP protein] (PMID 26492236)
- [Hydrogen Peroxide co-treated with N-(oxo-5,6-dihydrophenanthridin-2-yl)-N,N-dimethylacetamide hydrochloride] results in increased phosphorylation of BIRC6 protein (PMID 31494107)
- N-(oxo-5,6-dihydrophenanthridin-2-yl)-N,N-dimethylacetamide hydrochloride inhibits the reaction [[Ascorbic Acid co-treated with Dexamethasone co-treated with beta-glycerophosphoric acid] results in increased expression of BMP2 mRNA] (PMID 26492236)
- N-(oxo-5,6-dihydrophenanthridin-2-yl)-N,N-dimethylacetamide hydrochloride inhibits the reaction [[Ascorbic Acid co-treated with Dexamethasone co-treated with beta-glycerophosphoric acid] results in increased expression of BMP2 protein] (PMID 26492236)
- [Hydrogen Peroxide co-treated with N-(oxo-5,6-dihydrophenanthridin-2-yl)-N,N-dimethylacetamide hydrochloride] results in increased phosphorylation of BOD1L1 protein (PMID 31494107)
- [Hydrogen Peroxide co-treated with N-(oxo-5,6-dihydrophenanthridin-2-yl)-N,N-dimethylacetamide hydrochloride] results in increased phosphorylation of BOP1 protein (PMID 31494107)
- N-(oxo-5,6-dihydrophenanthridin-2-yl)-N,N-dimethylacetamide hydrochloride promotes the reaction [Hydrogen Peroxide results in increased phosphorylation of BRCA1 protein] (PMID 31494107)
- [N-(oxo-5,6-dihydrophenanthridin-2-yl)-N,N-dimethylacetamide hydrochloride co-treated with [Oxygen deficiency co-treated with Blood Glucose deficiency]] results in increased expression of C1QB mRNA (PMID 19640911)
- [N-(oxo-5,6-dihydrophenanthridin-2-yl)-N,N-dimethylacetamide hydrochloride co-treated with TNF protein co-treated with IFNG protein co-treated with IL1B protein] results in increased activity of CASP3 protein (PMID 31130919)
- N-(oxo-5,6-dihydrophenanthridin-2-yl)-N,N-dimethylacetamide hydrochloride inhibits the reaction [Carbon Tetrachloride results in increased activity of CASP3 protein] (PMID 27318789)
- N-(oxo-5,6-dihydrophenanthridin-2-yl)-N,N-dimethylacetamide hydrochloride inhibits the reaction [Glucose results in increased activity of CASP3 protein] (PMID 17065336)
- N-(oxo-5,6-dihydrophenanthridin-2-yl)-N,N-dimethylacetamide hydrochloride promotes the reaction [Hydrogen Peroxide results in increased expression of CASP3 protein modified form] (PMID 31494107)
- N-(oxo-5,6-dihydrophenanthridin-2-yl)-N,N-dimethylacetamide hydrochloride promotes the reaction [Methylnitronitrosoguanidine results in increased activity of CASP3 protein] (PMID 17428624)
- [Hydrogen Peroxide co-treated with N-(oxo-5,6-dihydrophenanthridin-2-yl)-N,N-dimethylacetamide hydrochloride] results in increased phosphorylation of CCDC6 protein (PMID 31494107)
- N-(oxo-5,6-dihydrophenanthridin-2-yl)-N,N-dimethylacetamide hydrochloride inhibits the reaction [Ethanol results in increased expression of and results in increased secretion of CCL2 protein] (PMID 29317476)
- N-(oxo-5,6-dihydrophenanthridin-2-yl)-N,N-dimethylacetamide hydrochloride inhibits the reaction [endotoxin, Escherichia coli results in increased expression of CCL3 protein] (PMID 12006805)
- N-(oxo-5,6-dihydrophenanthridin-2-yl)-N,N-dimethylacetamide hydrochloride inhibits the reaction [Ethanol results in increased expression of CCL3 mRNA] (PMID 27984176)
- N-(oxo-5,6-dihydrophenanthridin-2-yl)-N,N-dimethylacetamide hydrochloride inhibits the reaction [Lipopolysaccharides results in increased expression of CCL3 protein] (PMID 11818323)
- N-(oxo-5,6-dihydrophenanthridin-2-yl)-N,N-dimethylacetamide hydrochloride inhibits the reaction [Lipopolysaccharides results in increased secretion of CCL3 protein] (PMID 27984176)
- N-(oxo-5,6-dihydrophenanthridin-2-yl)-N,N-dimethylacetamide hydrochloride inhibits the reaction [Carbon Tetrachloride results in increased expression of CCN2 mRNA] (PMID 27318789)
- N-(oxo-5,6-dihydrophenanthridin-2-yl)-N,N-dimethylacetamide hydrochloride inhibits the reaction [[Dietary Fats co-treated with Dietary Sucrose] results in increased expression of CCN2 mRNA] (PMID 31273855)
- CCNB1 promoter mutant form inhibits the reaction [N-(oxo-5,6-dihydrophenanthridin-2-yl)-N,N-dimethylacetamide hydrochloride results in decreased expression of CCNB1 mRNA] (PMID 30665718, 30665718)
- CCNB1 promoter mutant form results in decreased susceptibility to N-(oxo-5,6-dihydrophenanthridin-2-yl)-N,N-dimethylacetamide hydrochloride (PMID 30665718)
- CCNB2 promoter mutant form results in increased susceptibility to N-(oxo-5,6-dihydrophenanthridin-2-yl)-N,N-dimethylacetamide hydrochloride (PMID 30665718)
- N-(oxo-5,6-dihydrophenanthridin-2-yl)-N,N-dimethylacetamide hydrochloride promotes the reaction [CCNB2 promoter mutant form results in increased expression of CCNB2 mRNA] (PMID 30665718, 30665718)
- [Hydrogen Peroxide co-treated with N-(oxo-5,6-dihydrophenanthridin-2-yl)-N,N-dimethylacetamide hydrochloride] results in increased phosphorylation of CCNE1 protein (PMID 31494107)
- [Hydrogen Peroxide co-treated with N-(oxo-5,6-dihydrophenanthridin-2-yl)-N,N-dimethylacetamide hydrochloride] results in increased phosphorylation of CCP110 protein (PMID 31494107)
- [Ethanol co-treated with Dietary Fats co-treated with N-(oxo-5,6-dihydrophenanthridin-2-yl)-N,N-dimethylacetamide hydrochloride] results in decreased expression of CCR2 mRNA (PMID 27984176)
- N-(oxo-5,6-dihydrophenanthridin-2-yl)-N,N-dimethylacetamide hydrochloride inhibits the reaction [Ethanol results in increased expression of CCR2 mRNA] (PMID 27984176)
- [Hydrogen Peroxide co-treated with N-(oxo-5,6-dihydrophenanthridin-2-yl)-N,N-dimethylacetamide hydrochloride] results in increased phosphorylation of CD2AP protein (PMID 31494107)
- [N-(oxo-5,6-dihydrophenanthridin-2-yl)-N,N-dimethylacetamide hydrochloride co-treated with [Oxygen deficiency co-treated with Blood Glucose deficiency]] results in increased expression of CD44 mRNA (PMID 19640911)
- [Hydrogen Peroxide co-treated with N-(oxo-5,6-dihydrophenanthridin-2-yl)-N,N-dimethylacetamide hydrochloride] results in increased phosphorylation of CDC23 protein (PMID 31494107)
- [Hydrogen Peroxide co-treated with N-(oxo-5,6-dihydrophenanthridin-2-yl)-N,N-dimethylacetamide hydrochloride] results in increased phosphorylation of CDC27 protein (PMID 31494107)
- [Hydrogen Peroxide co-treated with N-(oxo-5,6-dihydrophenanthridin-2-yl)-N,N-dimethylacetamide hydrochloride] results in increased phosphorylation of CDC5L protein (PMID 31494107)
- [Hydrogen Peroxide co-treated with N-(oxo-5,6-dihydrophenanthridin-2-yl)-N,N-dimethylacetamide hydrochloride] results in increased phosphorylation of CLCA1 protein (PMID 31494107)
- N-(oxo-5,6-dihydrophenanthridin-2-yl)-N,N-dimethylacetamide hydrochloride promotes the reaction [Hydrogen Peroxide results in increased phosphorylation of CLIC4 protein] (PMID 31494107)
- N-(oxo-5,6-dihydrophenanthridin-2-yl)-N,N-dimethylacetamide hydrochloride inhibits the reaction [Carbon Tetrachloride results in increased expression of COL1A1 mRNA] (PMID 27318789)
- N-(oxo-5,6-dihydrophenanthridin-2-yl)-N,N-dimethylacetamide hydrochloride inhibits the reaction [[Dietary Fats co-treated with Dietary Sucrose] results in increased expression of COL1A1 mRNA] (PMID 31273855)
- N-(oxo-5,6-dihydrophenanthridin-2-yl)-N,N-dimethylacetamide hydrochloride promotes the reaction [Hydrogen Peroxide results in increased phosphorylation of COPRS protein] (PMID 31494107)
- N-(oxo-5,6-dihydrophenanthridin-2-yl)-N,N-dimethylacetamide hydrochloride promotes the reaction [Hydrogen Peroxide results in increased phosphorylation of COPS7A protein] (PMID 31494107)
- N-(oxo-5,6-dihydrophenanthridin-2-yl)-N,N-dimethylacetamide hydrochloride affects the reaction [NDUFS4 protein affects the expression of COX1 mRNA] (PMID 24935635)
- N-(oxo-5,6-dihydrophenanthridin-2-yl)-N,N-dimethylacetamide hydrochloride affects the reaction [NDUFS4 protein affects the expression of COX15 mRNA] (PMID 24935635)
- N-(oxo-5,6-dihydrophenanthridin-2-yl)-N,N-dimethylacetamide hydrochloride affects the reaction [NDUFS4 protein affects the expression of COX2 mRNA] (PMID 24935635)
- [Hydrogen Peroxide co-treated with N-(oxo-5,6-dihydrophenanthridin-2-yl)-N,N-dimethylacetamide hydrochloride] results in increased phosphorylation of CPSF6 protein (PMID 31494107)
- [Hydrogen Peroxide co-treated with N-(oxo-5,6-dihydrophenanthridin-2-yl)-N,N-dimethylacetamide hydrochloride] results in increased phosphorylation of CPSF7 protein (PMID 31494107)
- [Hydrogen Peroxide co-treated with N-(oxo-5,6-dihydrophenanthridin-2-yl)-N,N-dimethylacetamide hydrochloride] results in increased phosphorylation of CREB1 protein (PMID 31494107)
- N-(oxo-5,6-dihydrophenanthridin-2-yl)-N,N-dimethylacetamide hydrochloride inhibits the reaction [zinc chloride results in increased expression of CSF2 protein] (PMID 18509044)
- [Hydrogen Peroxide co-treated with N-(oxo-5,6-dihydrophenanthridin-2-yl)-N,N-dimethylacetamide hydrochloride] results in increased phosphorylation of CSNK1E protein (PMID 31494107)
- N-(oxo-5,6-dihydrophenanthridin-2-yl)-N,N-dimethylacetamide hydrochloride inhibits the reaction [[Oxygen deficiency co-treated with Blood Glucose deficiency] results in increased expression of CXCL1 protein] (PMID 15696051)
- [Ethanol co-treated with Dietary Fats co-treated with N-(oxo-5,6-dihydrophenanthridin-2-yl)-N,N-dimethylacetamide hydrochloride] results in decreased expression of CXCL2 mRNA (PMID 27984176)
- N-(oxo-5,6-dihydrophenanthridin-2-yl)-N,N-dimethylacetamide hydrochloride inhibits the reaction [Bleomycin results in increased secretion of CXCL2 protein] (PMID 26600069)
- N-(oxo-5,6-dihydrophenanthridin-2-yl)-N,N-dimethylacetamide hydrochloride inhibits the reaction [endotoxin, Escherichia coli results in increased expression of CXCL2 protein] (PMID 12006805)
- N-(oxo-5,6-dihydrophenanthridin-2-yl)-N,N-dimethylacetamide hydrochloride inhibits the reaction [Ethanol results in increased expression of CXCL2 mRNA] (PMID 27984176)
- N-(oxo-5,6-dihydrophenanthridin-2-yl)-N,N-dimethylacetamide hydrochloride inhibits the reaction [Ethanol results in increased expression of CYBB mRNA] (PMID 27984176)
- [Hydrogen Peroxide co-treated with N-(oxo-5,6-dihydrophenanthridin-2-yl)-N,N-dimethylacetamide hydrochloride] results in increased phosphorylation of DBN1 protein (PMID 31494107)
- [Hydrogen Peroxide co-treated with N-(oxo-5,6-dihydrophenanthridin-2-yl)-N,N-dimethylacetamide hydrochloride] results in increased phosphorylation of DBNL protein (PMID 31494107)
- [Hydrogen Peroxide co-treated with N-(oxo-5,6-dihydrophenanthridin-2-yl)-N,N-dimethylacetamide hydrochloride] results in increased phosphorylation of DCAF6 protein (PMID 31494107)
- N-(oxo-5,6-dihydrophenanthridin-2-yl)-N,N-dimethylacetamide hydrochloride promotes the reaction [Hydrogen Peroxide results in increased phosphorylation of DCK protein] (PMID 31494107)
- N-(oxo-5,6-dihydrophenanthridin-2-yl)-N,N-dimethylacetamide hydrochloride inhibits the reaction [Ethanol results in increased expression of DGAT1 mRNA] (PMID 29317476)
- N-(oxo-5,6-dihydrophenanthridin-2-yl)-N,N-dimethylacetamide hydrochloride inhibits the reaction [Ethanol results in increased expression of DGAT2 mRNA] (PMID 29317476)
- [Hydrogen Peroxide co-treated with N-(oxo-5,6-dihydrophenanthridin-2-yl)-N,N-dimethylacetamide hydrochloride] results in increased phosphorylation of EFCAB7 protein (PMID 31494107)
- [Hydrogen Peroxide co-treated with N-(oxo-5,6-dihydrophenanthridin-2-yl)-N,N-dimethylacetamide hydrochloride] results in increased phosphorylation of EHBP1 protein (PMID 31494107)
- [Hydrogen Peroxide co-treated with N-(oxo-5,6-dihydrophenanthridin-2-yl)-N,N-dimethylacetamide hydrochloride] results in increased phosphorylation of EHBP1L1 protein (PMID 31494107)
- [Hydrogen Peroxide co-treated with N-(oxo-5,6-dihydrophenanthridin-2-yl)-N,N-dimethylacetamide hydrochloride] results in increased phosphorylation of EIF3B protein (PMID 31494107)
- N-(oxo-5,6-dihydrophenanthridin-2-yl)-N,N-dimethylacetamide hydrochloride inhibits the reaction [Hydrogen Peroxide results in increased phosphorylation of EIF3B protein] (PMID 31494107)
- [Hydrogen Peroxide co-treated with N-(oxo-5,6-dihydrophenanthridin-2-yl)-N,N-dimethylacetamide hydrochloride] results in increased phosphorylation of EIF4B protein (PMID 31494107)
- [Hydrogen Peroxide co-treated with N-(oxo-5,6-dihydrophenanthridin-2-yl)-N,N-dimethylacetamide hydrochloride] results in increased phosphorylation of EIF4EBP1 protein (PMID 31494107)
- [Hydrogen Peroxide co-treated with N-(oxo-5,6-dihydrophenanthridin-2-yl)-N,N-dimethylacetamide hydrochloride] results in increased phosphorylation of EIF4G1 protein (PMID 31494107)
- [Hydrogen Peroxide co-treated with N-(oxo-5,6-dihydrophenanthridin-2-yl)-N,N-dimethylacetamide hydrochloride] results in increased phosphorylation of EPHA2 protein (PMID 31494107)
- [Hydrogen Peroxide co-treated with N-(oxo-5,6-dihydrophenanthridin-2-yl)-N,N-dimethylacetamide hydrochloride] results in increased phosphorylation of EPN1 protein (PMID 31494107)
- [Hydrogen Peroxide co-treated with N-(oxo-5,6-dihydrophenanthridin-2-yl)-N,N-dimethylacetamide hydrochloride] results in increased phosphorylation of ERBB2IP protein (PMID 31494107)
- [Hydrogen Peroxide co-treated with N-(oxo-5,6-dihydrophenanthridin-2-yl)-N,N-dimethylacetamide hydrochloride] results in increased phosphorylation of ERCC6L protein (PMID 31494107)
- [Hydrogen Peroxide co-treated with N-(oxo-5,6-dihydrophenanthridin-2-yl)-N,N-dimethylacetamide hydrochloride] results in increased phosphorylation of ETV3 protein (PMID 31494107)
- [Dietary Fats co-treated with N-(oxo-5,6-dihydrophenanthridin-2-yl)-N,N-dimethylacetamide hydrochloride] results in decreased expression of FASN mRNA (PMID 27984176)
- N-(oxo-5,6-dihydrophenanthridin-2-yl)-N,N-dimethylacetamide hydrochloride inhibits the reaction [[Dietary Fats co-treated with Dietary Sucrose] results in increased expression of FASN mRNA] (PMID 31273855)
- [Hydrogen Peroxide co-treated with N-(oxo-5,6-dihydrophenanthridin-2-yl)-N,N-dimethylacetamide hydrochloride] results in increased phosphorylation of FILIP1L protein (PMID 31494107)
- N-(oxo-5,6-dihydrophenanthridin-2-yl)-N,N-dimethylacetamide hydrochloride promotes the reaction [Hydrogen Peroxide results in increased phosphorylation of FLNB protein] (PMID 31494107)
- [Hydrogen Peroxide co-treated with N-(oxo-5,6-dihydrophenanthridin-2-yl)-N,N-dimethylacetamide hydrochloride] results in increased phosphorylation of FLNC protein (PMID 31494107)
- [Hydrogen Peroxide co-treated with N-(oxo-5,6-dihydrophenanthridin-2-yl)-N,N-dimethylacetamide hydrochloride] results in increased phosphorylation of FOXO3 protein (PMID 31494107)
- [Hydrogen Peroxide co-treated with N-(oxo-5,6-dihydrophenanthridin-2-yl)-N,N-dimethylacetamide hydrochloride] results in increased phosphorylation of FRS2 protein (PMID 31494107)
- [Hydrogen Peroxide co-treated with N-(oxo-5,6-dihydrophenanthridin-2-yl)-N,N-dimethylacetamide hydrochloride] results in increased phosphorylation of FXR1 protein (PMID 31494107)
- [Hydrogen Peroxide co-treated with N-(oxo-5,6-dihydrophenanthridin-2-yl)-N,N-dimethylacetamide hydrochloride] results in increased phosphorylation of G3BP1 protein (PMID 31494107)
- N-(oxo-5,6-dihydrophenanthridin-2-yl)-N,N-dimethylacetamide hydrochloride inhibits the reaction [Ethanol results in increased expression of G6PC1 mRNA] (PMID 27984176)
- [N-(oxo-5,6-dihydrophenanthridin-2-yl)-N,N-dimethylacetamide hydrochloride co-treated with [Oxygen deficiency co-treated with Blood Glucose deficiency]] results in increased expression of GADD45B mRNA (PMID 19640911)
- [Hydrogen Peroxide co-treated with N-(oxo-5,6-dihydrophenanthridin-2-yl)-N,N-dimethylacetamide hydrochloride] results in increased phosphorylation of GAPVD1 protein (PMID 31494107)
- [Hydrogen Peroxide co-treated with N-(oxo-5,6-dihydrophenanthridin-2-yl)-N,N-dimethylacetamide hydrochloride] results in increased phosphorylation of GATAD2B protein (PMID 31494107)
- N-(oxo-5,6-dihydrophenanthridin-2-yl)-N,N-dimethylacetamide hydrochloride promotes the reaction [Hydrogen Peroxide results in increased phosphorylation of GATAD2B protein] (PMID 31494107)
- N-(oxo-5,6-dihydrophenanthridin-2-yl)-N,N-dimethylacetamide hydrochloride inhibits the reaction [Ethanol results in increased expression of GCK mRNA] (PMID 27984176)
- N-(oxo-5,6-dihydrophenanthridin-2-yl)-N,N-dimethylacetamide hydrochloride promotes the reaction [Hydrogen Peroxide results in increased phosphorylation of GCLC protein] (PMID 31494107)
- N-(oxo-5,6-dihydrophenanthridin-2-yl)-N,N-dimethylacetamide hydrochloride inhibits the reaction [NDUFS4 protein affects the expression of GFAP protein] (PMID 24935635)
- [Hydrogen Peroxide co-treated with N-(oxo-5,6-dihydrophenanthridin-2-yl)-N,N-dimethylacetamide hydrochloride] results in increased phosphorylation of GGNBP2 protein (PMID 31494107)
